# purine deoxyribonucleosides degradation (PWY-7179)

Organism: Pseudomonas aeruginosa PAO1
Source: PAMDB

## Proteins
adenine deaminase (PA0148)

## Metabolites
H2O; H+; ammonium; 2%27-deoxyadenosine; adenine; 2%27-deoxyguanosine; guanine; phosphate; 2%27-deoxyinosine; hypoxanthine; 2-deoxy-alpha-D-ribose+1-phosphate